Automatic matches of the figure's words to Homo sapiens gene names (unchecked): GDA, SREBF2, MAP2K7, MAPK10, MEP1A, MAP2K4, HSPB1, RNASE4, MAPKAPK2, TP53, KRT2, IL1B, SUMO3, STOML2, FOS, IL6, CYCS, PLA2G3, LGALS3, CRYAB, IGFBP1, INSR, DSTN, TSPO, LGMN, CS, VDAC1, MDH1, SURF1, HK1
Automatic matches of the figure's words to Mus musculus gene names (unchecked): Gda, Srebf2, Map2k7, Mapk10, Mep1a, Map2k4, Hspb1, Rnase4, Mapkapk2, Krt2, Il1b, Sumo3, Stoml2, Fos, Il6, Cycs, Pla2g3, Lgals3, Cryab, Igfbp1, Insr, Dstn, Tspo, Lgmn, Cs, Vdac1, Mdh1, Surf1, Hk1

Caption: Ingenuity pathways analysis (IPA) functional network generated for data of NH0-, NH3-, and NH7-groups. Solid lines indicate direct interaction, dotted lines indicate indirect interaction. The identified proteins have in part direct (MEP1A), in part an adjacent influence on integrins (green/light green: up-regulation, red/light red: down-regulation).
Paper: Time Dependent Pathway Activation of Signalling Cascades in Rat Organs after Short-Term Hyperoxia. Jochen Hinkelbein, et al. Int J Mol Sci. 2018 Jul;19(7):1960. PMC6073502, F1
Pathway figure: Ingenuity pathways analysis (IPA) functional network generated for data of NH0-, NH3-, and NH7-groups
